Curated chemical-gene interactions, Comparative Toxicogenomics Database
Organism: organism not stated

The compound results in decreased activity of protein:
- CAT (PMID 10353256)

Interactions in context:
- [the compound results in decreased activity of CAT protein] which affects the susceptibility to Epirubicin (PMID 11283936)
- [SOD2 protein results in increased chemical synthesis of Hydrogen Peroxide] promotes the reaction [the compound results in decreased activity of CAT protein] (PMID 16910777)

Compound: Amitrole (MeSH D000640)
